A KEGG ortholog group

## Functional classification
KEGG Orthology (KO) > Brite Hierarchies > Viral protein families > Viral proteins
Viral proteins > dsDNA viruses > Autographa californica nuclear polyhedrosis virus

The ortholog described above: Baculoviridae DNA replication helicase
KEGG ortholog K21242
Symbol: HELI
EC: 5.6.2.-

## Cross-references
GO: 0003678

## References
Lu A and Carstens EB. Nucleotide sequence of a gene essential for viral DNA replication in the baculovirus Autographa californica nuclear polyhedrosis virus. Virology 181:336-47 (1991) PMID:1994581
